EC 1.3.1.67: cis-1,2-dihydroxy-4-methylcyclohexa-3,5-diene-1-carboxylate dehydrogenase

Reaction catalysed:
- (1R,6S)-1,6-dihydroxy-4-methylcyclohexa-2,4-diene-1-carboxylate + NADP(+) = 4-methylcatechol + CO2 + NADPH
- (1R,6S)-1,6-dihydroxy-4-methylcyclohexa-2,4-diene-1-carboxylate + NAD(+) = 4-methylcatechol + CO2 + NADH
Comments:
- Involved in the p-xylene degradation pathway in bacteria.
Class: Oxidoreductases (EC 1.-.-.-) > Acting on the CH-CH group of donors (EC 1.3.-.-) > With NAD(+) or NADP(+) as acceptor (EC 1.3.1.-)
Rhea reactions: (1R,6S)-1,6-dihydroxy-4-methylcyclohexa-2,4-diene-1-carboxylate + NADP(+) = 4-methylcatechol + CO2 + NADPH (RHEA:24224); (1R,6S)-1,6-dihydroxy-4-methylcyclohexa-2,4-diene-1-carboxylate + NAD(+) = 4-methylcatechol + CO2 + NADH (RHEA:24228)
